UMP biosynthesis via de novo pathway in Yersinia pestis bv. Antiqua (strain Nepal516)

Class: Pyrimidine metabolism

Sub-pathway: (S)-dihydroorotate from bicarbonate
Step 2 of 3: Aspartate carbamoyltransferase catalytic subunit, gene pyrB (YPN_3470), UniProt Q1CDY3, EC 2.1.3.2
  carbamoyl phosphate + L-aspartate = N-carbamoyl-L-aspartate + phosphate + H(+) [RHEA:20013]
  Function: Catalyzes the condensation of carbamoyl phosphate and aspartate to form carbamoyl aspartate and inorganic phosphate, the committed step in the de novo pyrimidine nucleotide biosynthesis pathway.
  Evidence for the pathway: by sequence model
Step 3 of 3: Dihydroorotase, gene pyrC (YPN_2042), UniProt Q1CI09, EC 3.5.2.3
  (S)-dihydroorotate + H2O = N-carbamoyl-L-aspartate + H(+) [RHEA:24296]
  Cofactors: Zn(2+)
  Function: Catalyzes the reversible cyclization of carbamoyl aspartate to dihydroorotate.
  Evidence for the pathway: by sequence model

Sub-pathway: orotate from (S)-dihydroorotate (quinone route)
Step 1 of 1: Dihydroorotate dehydrogenase (quinone), gene pyrD (YPN_2562), UniProt Q1CGJ0, EC 1.3.5.2
  (S)-dihydroorotate + a quinone = orotate + a quinol [RHEA:30187]
  Cofactors: FMN
  Location: Cell membrane; Peripheral membrane protein
  Evidence for the pathway: by sequence model

Sub-pathway: UMP from orotate
Step 1 of 2: Orotate phosphoribosyltransferase, gene pyrE (YPN_3805), UniProt Q1CCZ8, EC 2.4.2.10
  orotidine 5'-phosphate + diphosphate = orotate + 5-phospho-alpha-D-ribose 1-diphosphate [RHEA:10380]
  Cofactors: Mg(2+)
  Evidence for the pathway: by sequence model
Step 2 of 2: Orotidine 5'-phosphate decarboxylase, gene pyrF (YPN_1696), UniProt Q1CJ05, EC 4.1.1.23
  orotidine 5'-phosphate + H(+) = UMP + CO2 [RHEA:11596]
  Evidence for the pathway: by sequence model
